Organism: Saccharomyces cerevisiae S288C
Source: YHTP2008, clusters from affinity purification and mass spectrometry

Subunits:
SPC72
SPC97
SPC98
TUB4

Related known complex: gamma-tubulin complex

Complex: High-throughput cluster 109